Candidate Homo sapiens genes, from OCR of the figure and alias matching: DDX20, BDNF, MIR140, TNFSF12, SOCS2, MIR210, CASP1, MIR142, NFATC2, SSB, CDK4, KLF4, CCNE1, IRF4, BRCA1, SMAD2, SMAD3, MIR421, CDKN2A

Caption: Top network of THC-regulated miRNAs. Mice were treated with SEB and vehicle or THC, and LN cells or CD4+ T cells were analyzed as described in the legend to . Ingenuity pathway analysis indicated that cell death and survival was the most overrepresented network by miRNAs whose precursors were differentially expressed in the vehicle and THC-treated lymphocytes. THC up-regulated miRNAs are shown in red and THC down-regulated miRNAs are shown in green.
Paper: RNA-seq Analysis of δ9-Tetrahydrocannabinol-treated T Cells Reveals Altered Gene Expression Profiles That Regulate Immune Response and Cell Proliferation. Xiaoming Yang, et al. J Biol Chem. 2016 Jul 22;291(30):15460-15472. PMC4957033, FIGURE 5
Pathway figure: Top network of THC-regulated miRNAs
